The Carbon Nanotube (CarNT) Family (TC 1.D.64)
==============================================

Transporter Classification Database family. Class 1: Channels/Pores; subclass 1.D: Non-Ribosomally Synthesized Channels.

Carbon nanotubes (CarNTs; CNTs), small segments of carbon nanotubes capable of forming defined pores in lipid membranes, are important components for bionanoelectronic devices as they can provide a robust analog of biological membrane channels. They can transport, for example water and protons. In order to control the incorporation of these CarNT channels into lipid bilayers, Tran et al. 2016; employed a noninvasive in situ probe, small-angle X-ray scattering, to study the integration of CarNTs into dioleoylphosphatidylcholine bilayers. They showed that CarNTs in solution are stabilized by a monolayer of lipid molecules wrapped around their outer surface. They also showed that insertion of CarNTs into the lipid bilayer results in decreased bilayer thickness with the magnitude of this effect increasing with the concentration of CarNTs. CarNTs have been used to treat brain tumors and degenerative diseases because of their abilities to cross the blood-brain barrier (Kafa et al. 2016). Single-walled carbon nanotubes are used in the near infrared-mediated thermal ablation of tumor cells because they efficiently convert absorbed readiation into heat (Murali et al. 2016). Subcellular locations determine the efficacy of thermal ablation. For example, incorporation into the plasma membrane is not as effective as an equivalent amount internalized within endosomal/lysosomal vesicles.

Carbon nanotube porins (CarNTPs) are 10- to 20-nm-long segments of lipid-stabilized single-walled carbon nanotubes that insert into phospholipid membranes to form nanometer-scale-diameter pores that approximate the geometry and many key transport characteristics of biological membrane channels. Tunuguntla et al. 2016 described protocols for CarNTP synthesis by ultrasound-assisted cutting of long CarNTs in the presence of lipid amphiphiles, and for validation of CarNTP incorporation into a lipid membrane using a proton permeability assay. They also described protocols for measuring conductance of individual CarNTPs in planar lipid bilayers and plasma membranes of live cells. These CarNTPs remain stable and active for at least 10-12 weeks. Chen et al. 2018 integrated silicon nanoribbon transistor sensors with an antifouling lipid bilayer coating that contains proton-permeable carbon nanotube porin (CNTP) channels and demonstrated robust pH detection in a variety of complex biological fluids.

Membrane-spanning CarNTs can trigger spontaneous fusion of small lipid vesicles (Bhaskara et al. 2017). In coarse-grained molecular dynamics simulations, CarNT bridging between two vesicles locally perturbs their lipid structure. Their outer leaflets merge as the CarNT pulls lipids out of the membranes, creating an hourglass-shaped fusion intermediate with intact inner leaflets. As the CarNT moves away from the symmetry axis connecting the vesicle centers, the inner leaflets merge, forming a pore that completes fusion (Bhaskara et al. 2017). Carbon nanotube porins, short segments of carbon nanotubes, stabilized by a lipid coating or a surfactant, are promising example of artificial membrane channels (Zhao et al. 2023).

CarNTs form pores that can transport water (and other molecules such as protons) by continuously filling the nonpolar carbon nanotube with a one-dimensionally ordered chain of water molecules. Tight hydrogen-bonding networks inside the tube, ensures that density fluctuations in the surrounding bath lead to concerted and rapid motion along the tube axis (Hummer et al. 2001). A small reduction in the attraction between the tube wall and water dramatically affects pore hydration, leading to sharp, two-state transitions between empty and filled states on a nanosecond timescale. The water-water interactions, determined by dipole orientation configurations, influence the transport rate (Zuo et al. 2010). Cytotoxicity and membrane efflux pump inhibition can be induced by single-walled carbon nanotubes (Shen et al. 2019).

Carbon nanotubes represent examples of nanofluidic channels that combines extremely small diameters with atomically smooth walls and well-defined chemical functionalities at the pore entrance. Sub-1 nm diameter carbon nanotube porins (CNTPs) embedded in a lipid membrane matrix demonstrate extremely high water permeabilities and strong ion selectivities. Tunuguntla et al. 2018 examined chemical modifications of the CNT rims and chaotropic polyethyleneglycol (PEG) additives on CNTP water permeability and Arrhenius activation energy barriers for water transport. They showed that PEG, especially in its more chaotropic coiled configuration, enhances water transport by reducing the associated activation energy. Removal of the static charges on the CNTP rim by converting -COOH groups to neutral methylamide groups also reduces the activation energy barriers and enhances water transport rates.

Artificial channels made of carbon nanotube (CNT) porins have symmetric shape and high mechanical, chemical, and thermal stability that ensure well-defined transport properties, and at the same time, make them ideal model systems for more complicated membrane protein pores. Vögele et al. 2018 found that the interaction with lipid acyl chains is independent of the CNT chirality and the chemical details of functional groups at the CNT rims. The latter, however, are important for the interactions with lipid head groups, and for water permeability. The orientation and permeability of the pore are mainly determined by how well its hydrophobicity pattern matches the membrane. An anaerobic electrochemical membrane bioreactor with CNTs hollow fiber membrane cathode has been used to mitigate membrane fouling and enhance energy recovery (Yang et al. 2018).

Discrete graphitic carbon compounds serve as tunable models for the properties of extended macromolecular structures such as nanotubes. Sun et al. 2019 reported synthesis and characterization of a cylindrical C304H264 molecule composed of 40 benzene (phenine) units mutually bonded at the 1, 3, and 5 positions. The concise nine-step synthesis featuring successive borylations and couplings proceeded with an average yield for each benzene-benzene bond formation of 91%. The molecular structure of the nanometer-sized cylinder with periodic vacancy defects was confirmed spectroscopically and crystallographically. The nanoporous nature of the compound further enabled inclusion of multiple fullerene guests. Computations suggested that fusing many such cylinders could produce carbon nanotubes with electronic properties modulated by the periodic vacancy defects.

Single-walled carbon nanotube (SWCNT) transmembrane channels can transport single stranded nucleic acids (Valdivia and Jaime 2020). For SWCNTs with polar rims, an almost perpendicular orientation is preferred with less than 15 degrees of tilt with respect to the bilayer normal once the nanotubes have pierced both monolayers. The narrower the SWCNTs, the slower the spontaneous internalization of ssDNA becomes, and ssDNA can end hydrophobically trapped inside the artificial pore (Valdivia and Jaime 2020). Functionalized carbon nanotube field-effect transistor biosensor can be used for highly sensitive detection of exosomal proteins (Li et al. 2023).

Cells modulate their homeostasis through the control of redox reactions via transmembrane electron transport systems, usually oxidoreductase enzymes. Hicks et al. 2021 described a wireless bipolar electrochemical approach to form on-demand electron transfer across biological membranes using membrane inserted carbon nanotube porins (CNTPs) that can act as bipolar nanoelectrodes to control electron flow with externally applied electric fields across membranes. Bipolar electrochemical reactions via gold reduction at the nanotubes can be modulated at low cell-friendly voltages, providing an opportunity to use bipolar electrodes to control electron flux across membranes. Mechanistic insight into this phenomenon at the nanoscale is presented, giving rise to a method using CNTPs to modulate cell behavior via wireless control of membrane electron transfer (Hicks et al. 2021).

Water and ion transfer in single-digit carbon nanotubes have been reviewed (Neklyudov and Freger 2022). The model explains the observed effects of salt concentration and pH on conductivity, transport numbers, anion permeation, activation energies, and current rectification. The proposed approach is extendable to other sub-nanochannels and helps design novel osmotic materials and devices (Neklyudov and Freger 2022).